TAF11 (SGD:S000004477)
GO-CAM causal activity model. Organism: Saccharomyces cerevisiae S288C.

Annotated activities:
- TAF11 has chromatin binding [PMID 10818000]
- TAF11 acts in RNA polymerase II preinitiation complex assembly [PMID 12840001]
- TAF11 acts in transcription by RNA polymerase II [PMID 12138208]
Other statements:
- TAF11 (part of transcription factor TFIID complex) [PMID 10788514]